# GNPAT
Organism: Homo sapiens
Identifier: O15228
Protein name: Dihydroxyacetone phosphate acyltransferase

Regulation collected from pathway and interaction resources:
- AR (Androgen receptor) regulates transcription of GNPAT [HTRIdb; PMID 20610535]
- FOXP3 (Forkhead box protein P3) regulates transcription of GNPAT [HTRIdb; PMID 20554955]
- TRIM28 (Transcription intermediary factor 1-beta) regulates transcription of GNPAT [PAZAR; PMID 17542650]
- Binding partners, no direction known: RAB35 [HPRD, SPIKE; PMID 16169070]

Intercellular roles and location: intracellular, transmembrane